MNXR146261: phosphatidyl-N-methylethanolamine N-methyltransferase

Reaction: S-adenosyl-L-homocysteine (MNXM1102167) + H(+) (MNXM1) + a phosphatidyl-N-dimethylethanolamine (MNXM739988) = S-adenosyl-L-methionine (MNXM1363767) + monomethylphosphatidylethanolamine 36:2 (MNXM741385)
Mass and charge balanced.
Compounds:
- S-adenosyl-L-homocysteine (MNXM1102167; chebi:57856), C14H20N6O5S, charge 0, SMILES NC1=NC=NC2=C1N=CN2[C@@H]1O[C@H](CSCC[C@H]([NH3+])C(=O)[O-])[C@@H](O)[C@H]1O
- H(+) (MNXM1; mnx:PROTON), H, charge 1, SMILES [H+]
- a phosphatidyl-N-dimethylethanolamine (MNXM739988; metacycM:CPD-160), C9H16NO8P*2, charge 0, SMILES [*]C(=O)OCC(COP(=O)(O)OCCN(C)C)OC([*])=O
- S-adenosyl-L-methionine (MNXM1363767; chebi:59789), C15H23N6O5S, charge 1, SMILES C[S+](CC[C@H]([NH3+])C(=O)[O-])C[C@H]1O[C@@H](N2C=NC3=C2N=CN=C3N)[C@H](O)[C@@H]1O
- monomethylphosphatidylethanolamine 36:2 (MNXM741385; chebi:134488), C8H14NO8P*2, charge 0, SMILES [*]C(=O)OC[C@H](COP(=O)(O)OCCNC)OC([*])=O
EC numbers: 2.1.1.71 (phosphatidyl-N-methylethanolamine N-methyltransferase)

The same reaction in each source database:
- MetaCyc 2.1.1.71-RXN: S-adenosyl-L-methionine + a phosphatidyl-N-methylethanolamine => a phosphatidyl-N-dimethylethanolamine + H+ + S-adenosyl-L-homocysteine
